Kainic Acid (part 2 of 2)
Rattus norvegicus, Comparative Toxicogenomics Database, MeSH D007608

- Melatonin inhibits the reaction [Kainic Acid results in increased apoptotic process], in Cerebral Cortex, Neurons (PMID 9928847)
- Kainic Acid results in increased astrocyte activation, in Hippocampus, Astrocytes (PMID 20928830)
- 2,3-dioxo-6-nitro-7-sulfamoylbenzo(f)quinoxaline inhibits the reaction [Kainic Acid results in increased calcium-mediated signaling], in Oligodendroglia (PMID 15128855)
- Kainic Acid results in increased calcium-mediated signaling, in Oligodendroglia (PMID 15128855)
- Topiramate inhibits the reaction [Kainic Acid results in increased calcium-mediated signaling], in Oligodendroglia (PMID 15128855)
- 2,3-dioxo-6-nitro-7-sulfamoylbenzo(f)quinoxaline inhibits the reaction [Kainic Acid results in increased cell death], in Oligodendroglia (PMID 15128855)
- Ceftriaxone inhibits the reaction [Kainic Acid results in increased cell death], in Spinal Cord, Motor Neurons (PMID 28257918)
- Kainic Acid results in increased cell death, in Thalamus, Neurons (PMID 11168565)
- Kainic Acid results in increased cell death, in Amygdala, Neurons (PMID 11168565)
- Kainic Acid results in increased cell death, in Olfactory Pathways, Neurons (PMID 11168565)
- Kainic Acid results in increased cell death, in Hippocampus, Pyramidal Cells (PMID 11168565)
- Kainic Acid results in increased cell death, in Hippocampus (PMID 8809783)
- Kainic Acid results in increased cell death, in Oligodendroglia (PMID 15128855)
- Kainic Acid results in increased cell death, in Hippocampus, Neurons (PMID 12562500)
- Kainic Acid results in increased cell death, in Embryo, Mammalian, Hippocampus, Neurons, Cells, Cultured (PMID 1361247)
- Kainic Acid results in increased cell death, in Spinal Cord, Motor Neurons (PMID 28257918)
- Kainic Acid results in increased cell death, in CA1 Region, Hippocampal, Neurons (PMID 28704930)
- Kainic Acid results in increased cell death, in CA3 Region, Hippocampal, Neurons (PMID 28704930)
- Melatonin inhibits the reaction [Kainic Acid results in increased cell death], in Hippocampus (PMID 8809783)
- Melatonin inhibits the reaction [Kainic Acid results in increased cell death], in Hippocampus, Neurons (PMID 12562500)
- N-(oxo-5,6-dihydrophenanthridin-2-yl)-N,N-dimethylacetamide hydrochloride inhibits the reaction [Kainic Acid results in increased cell death], in CA1 Region, Hippocampal, Neurons (PMID 28704930)
- rofecoxib inhibits the reaction [Kainic Acid results in increased cell death], in Hippocampus, Pyramidal Cells (PMID 11168565)
- sabeluzole inhibits the reaction [Kainic Acid results in increased cell death], in Embryo, Mammalian, Hippocampus, Neurons, Cells, Cultured (PMID 1361247)
- Topiramate inhibits the reaction [Kainic Acid results in increased cell death], in Oligodendroglia (PMID 15128855)
- Kainic Acid results in decreased cell population proliferation, in Spleen (PMID 15591643)
- Topiramate inhibits the reaction [Kainic Acid results in decreased cell population proliferation], in Spleen (PMID 15591643)
- Kainic Acid results in decreased cellular metabolic process, in PC12 Cells, Neurons (PMID 31430510)
- oridonin inhibits the reaction [Kainic Acid results in decreased cellular metabolic process], in PC12 Cells, Neurons (PMID 31430510)
- Kainic Acid results in increased cellular response to DNA damage stimulus, in PC12 Cells, Neurons (PMID 31430510)
- oridonin inhibits the reaction [Kainic Acid results in increased cellular response to DNA damage stimulus], in PC12 Cells, Neurons (PMID 31430510)
- Kainic Acid results in increased evoked excitatory postsynaptic potential, in CA1 Region, Hippocampal, Pyramidal Cells (PMID 34536444)
- Kainic Acid results in increased glial cell proliferation, in Hippocampus, Astrocytes (PMID 20928830)
- Kainic Acid results in increased glutamate biosynthetic process, in PC12 Cells, Neurons (PMID 31430510)
- [Kainic Acid results in increased glutamate biosynthetic process] which results in increased abundance of Glutamic Acid, in PC12 Cells, Neurons (PMID 31430510)
- oridonin inhibits the reaction [[Kainic Acid results in increased glutamate biosynthetic process] which results in increased abundance of Glutamic Acid], in PC12 Cells, Neurons (PMID 31430510)
- Kainic Acid results in decreased glutamine biosynthetic process, in PC12 Cells, Neurons (PMID 31430510)
- [Kainic Acid results in decreased glutamine biosynthetic process] which results in decreased abundance of Glutamine, in PC12 Cells, Neurons (PMID 31430510)
- oridonin inhibits the reaction [[Kainic Acid results in decreased glutamine biosynthetic process] which results in decreased abundance of Glutamine], in PC12 Cells, Neurons (PMID 31430510)
- Kainic Acid results in decreased glutathione biosynthetic process, in PC12 Cells, Neurons (PMID 31430510)
- oridonin inhibits the reaction [Kainic Acid results in decreased glutathione biosynthetic process], in PC12 Cells, Neurons (PMID 31430510)
- Kainic Acid results in increased glutathione metabolic process, in Cerebral Cortex, Neurons, Cells, Cultured (PMID 32057834)
- [Kainic Acid results in increased glutathione metabolic process] which results in decreased abundance of Glutathione, in Cerebral Cortex, Neurons, Cells, Cultured (PMID 32057834)
- NADP inhibits the reaction [Kainic Acid results in increased glutathione metabolic process], in Cerebral Cortex, Neurons, Cells, Cultured (PMID 32057834)
- NADP inhibits the reaction [[Kainic Acid results in increased glutathione metabolic process] which results in decreased abundance of Glutathione], in Cerebral Cortex, Neurons, Cells, Cultured (PMID 32057834)
- Kainic Acid results in decreased glutathione peroxidase activity, in PC12 Cells, Neurons (PMID 31430510)
- oridonin inhibits the reaction [Kainic Acid results in decreased glutathione peroxidase activity], in PC12 Cells, Neurons (PMID 31430510)
- Kainic Acid affects inhibitory postsynaptic potential, in Thalamic Nuclei (PMID 36669621)
- [Kainic Acid affects spontaneous synaptic transmission] which affects inhibitory postsynaptic potential, in Thalamic Nuclei (PMID 36669621)
- perampanel inhibits the reaction [Kainic Acid affects inhibitory postsynaptic potential], in Thalamic Nuclei (PMID 36669621)
- perampanel inhibits the reaction [[Kainic Acid affects spontaneous synaptic transmission] which affects inhibitory postsynaptic potential], in Thalamic Nuclei (PMID 36669621)
- Kainic Acid results in decreased locomotory exploration behavior, in Cerebral Cortex, Neurons, Cells, Cultured (PMID 32057834)
- Kainic Acid results in increased membrane lipid catabolic process, in Brain (PMID 12807536)
- Kainic Acid results in increased membrane lipid catabolic process, in Cerebral Cortex (PMID 15591643, 7672513)
- Kainic Acid results in increased membrane lipid catabolic process, in Cerebellum (PMID 7672513)
- Kainic Acid results in increased membrane lipid catabolic process, in Hippocampus (PMID 12562500, 7672513)
- Kainic Acid results in increased membrane lipid catabolic process, in Hypothalamus (PMID 7672513)
- Kainic Acid results in increased membrane lipid catabolic process, in Corpus Striatum (PMID 7672513)
- Melatonin inhibits the reaction [Kainic Acid results in increased membrane lipid catabolic process], in Cerebral Cortex (PMID 7672513)
- Melatonin inhibits the reaction [Kainic Acid results in increased membrane lipid catabolic process], in Cerebellum (PMID 7672513)
- Melatonin inhibits the reaction [Kainic Acid results in increased membrane lipid catabolic process], in Hippocampus (PMID 12562500, 7672513)
- Melatonin inhibits the reaction [Kainic Acid results in increased membrane lipid catabolic process], in Hypothalamus (PMID 7672513)
- Melatonin inhibits the reaction [Kainic Acid results in increased membrane lipid catabolic process], in Corpus Striatum (PMID 7672513)
- nimesulide inhibits the reaction [Kainic Acid results in increased membrane lipid catabolic process], in Brain (PMID 12807536)
- Topiramate inhibits the reaction [Kainic Acid results in increased membrane lipid catabolic process], in Cerebral Cortex (PMID 15591643)
- 2,3-dioxo-6-nitro-7-sulfamoylbenzo(f)quinoxaline inhibits the reaction [Kainic Acid results in increased monoatomic ion transport], in Cerebral Cortex, Oligodendroglia (PMID 15128855)
- Kainic Acid results in increased monoatomic ion transport, in Oligodendroglia (PMID 15128855)
- Topiramate inhibits the reaction [Kainic Acid results in increased monoatomic ion transport], in Cerebral Cortex, Oligodendroglia (PMID 15128855)
- Kainic Acid results in decreased NAD biosynthetic process, in Hippocampus (PMID 28704930)
- [Kainic Acid results in decreased NAD biosynthetic process] which results in decreased abundance of NAD, in Hippocampus (PMID 28704930)
- N-(oxo-5,6-dihydrophenanthridin-2-yl)-N,N-dimethylacetamide hydrochloride inhibits the reaction [Kainic Acid results in decreased NAD biosynthetic process], in Hippocampus (PMID 28704930)
- N-(oxo-5,6-dihydrophenanthridin-2-yl)-N,N-dimethylacetamide hydrochloride inhibits the reaction [[Kainic Acid results in decreased NAD biosynthetic process] which results in decreased abundance of NAD], in Hippocampus (PMID 28704930)
- Kainic Acid results in decreased NADH dehydrogenase (ubiquinone) activity, in Hippocampus, Mitochondria (PMID 28704930)
- N-(oxo-5,6-dihydrophenanthridin-2-yl)-N,N-dimethylacetamide hydrochloride inhibits the reaction [Kainic Acid results in decreased NADH dehydrogenase (ubiquinone) activity], in Hippocampus, Mitochondria (PMID 28704930)
- Kainic Acid results in increased negative regulation of cell population proliferation, in Cerebral Cortex, Neurons, Cells, Cultured (PMID 32057834)
- NADP inhibits the reaction [Kainic Acid results in increased negative regulation of cell population proliferation], in Cerebral Cortex, Neurons, Cells, Cultured (PMID 32057834)
- Kainic Acid results in increased negative regulation of neuronal action potential, in Embryo, Mammalian, Hippocampus, Neurons, Cells, Cultured (PMID 34536444)
- Catechin inhibits the reaction [Kainic Acid results in increased neuron death], in CA3 Region, Hippocampal (PMID 23206800)
- Kainic Acid results in increased neuron death, in CA3 Region, Hippocampal (PMID 23206800)
- Kainic Acid results in increased neuron death, in Dentate Gyrus, Pyramidal Cells (PMID 7870303)
- Kainic Acid results in increased neuron death, in CA3 Region, Hippocampal, Pyramidal Cells (PMID 7870303)
- Kainic Acid results in decreased neuron projection extension, in Spinal Cord, Neurons, Cells, Cultured (PMID 18711747)
- Kainic Acid results in increased positive regulation of astrocyte activation, in Corpus Striatum (PMID 32057834)
- NADP inhibits the reaction [Kainic Acid results in increased positive regulation of astrocyte activation], in Corpus Striatum (PMID 32057834)
- Kainic Acid results in decreased positive regulation of cell population proliferation, in Spinal Cord, Neurons, Cells, Cultured (PMID 18711747)
- Kainic Acid results in increased positive regulation of cytosolic calcium ion concentration, in Cerebral Cortex, Neurons, Cells, Cultured (PMID 32057834)
- NADP inhibits the reaction [Kainic Acid results in increased positive regulation of cytosolic calcium ion concentration], in Cerebral Cortex, Neurons, Cells, Cultured (PMID 32057834)
- Kainic Acid results in increased positive regulation of locomotion involved in locomotory behavior, in Cerebral Cortex, Neurons, Cells, Cultured (PMID 32057834)
- Kainic Acid results in increased positive regulation of microglial cell activation, in Corpus Striatum (PMID 32057834)
- NADP inhibits the reaction [Kainic Acid results in increased positive regulation of microglial cell activation], in Corpus Striatum (PMID 32057834)
- Kainic Acid results in increased positive regulation of neuron apoptotic process, in Spinal Cord, Neurons, Cells, Cultured (PMID 18711747)
- Kainic Acid results in increased positive regulation of neuron death, in Hippocampus, Neurons, Cells, Cultured (PMID 20155403)
- Kainic Acid results in increased positive regulation of neuron death, in Corpus Striatum (PMID 32057834)
- Kainic Acid results in increased positive regulation of neuron death, in CA3 Region, Hippocampal (PMID 32057834)
- Kainic Acid results in increased positive regulation of neuron death, in Brain, Neurons (PMID 34677616)
- Kangen-karyu inhibits the reaction [Kainic Acid results in increased positive regulation of neuron death], in Hippocampus, Neurons, Cells, Cultured (PMID 20155403)
- NADP inhibits the reaction [Kainic Acid results in increased positive regulation of neuron death], in Corpus Striatum (PMID 32057834)
- Kainic Acid results in decreased positive regulation of neuron projection development, in Spinal Cord, Neurons, Cells, Cultured (PMID 18711747)
- Kainic Acid results in increased positive regulation of NF-kappaB transcription factor activity, in PC12 Cells, Neurons (PMID 31430510)
- oridonin inhibits the reaction [Kainic Acid results in increased positive regulation of NF-kappaB transcription factor activity], in PC12 Cells, Neurons (PMID 31430510)
- Kainic Acid results in increased positive regulation of reactive oxygen species biosynthetic process, in Cerebral Cortex, Neurons, Cells, Cultured (PMID 32057834)
- NADP inhibits the reaction [Kainic Acid results in increased positive regulation of reactive oxygen species biosynthetic process], in Cerebral Cortex, Neurons, Cells, Cultured (PMID 32057834)
- Ceftriaxone inhibits the reaction [[N-Methyl-3,4-methylenedioxyamphetamine results in increased positive regulation of response to drug] which results in increased susceptibility to Kainic Acid], in Brain (PMID 27773601)
- Dizocilpine Maleate inhibits the reaction [[N-Methyl-3,4-methylenedioxyamphetamine results in increased positive regulation of response to drug] which results in increased susceptibility to Kainic Acid], in Brain (PMID 27773601)
- [N-Methyl-3,4-methylenedioxyamphetamine results in increased positive regulation of response to drug] which results in increased susceptibility to Kainic Acid, in Brain (PMID 27773601)
- Kainic Acid results in increased prostaglandin biosynthetic process, in PC12 Cells, Neurons (PMID 31430510)
- [Kainic Acid results in increased prostaglandin biosynthetic process] which results in increased abundance of Dinoprostone, in PC12 Cells, Neurons (PMID 31430510)
- oridonin inhibits the reaction [[Kainic Acid results in increased prostaglandin biosynthetic process] which results in increased abundance of Dinoprostone], in PC12 Cells, Neurons (PMID 31430510)
- [Kainic Acid results in increased activity of PARP1 protein] which results in increased protein poly-ADP-ribosylation, in Hippocampus (PMID 28704930)
- Kainic Acid results in increased protein poly-ADP-ribosylation, in Hippocampus (PMID 28704930)
- N-(oxo-5,6-dihydrophenanthridin-2-yl)-N,N-dimethylacetamide hydrochloride inhibits the reaction [Kainic Acid results in increased protein poly-ADP-ribosylation], in Hippocampus (PMID 28704930)
- Kainic Acid results in decreased P-type sodium:potassium-exchanging transporter activity, in PC12 Cells, Neurons (PMID 31430510)
- oridonin inhibits the reaction [Kainic Acid results in decreased P-type sodium:potassium-exchanging transporter activity], in PC12 Cells, Neurons (PMID 31430510)
- Kainic Acid results in increased reactive oxygen species biosynthetic process, in PC12 Cells, Neurons (PMID 31430510)
- oridonin inhibits the reaction [Kainic Acid results in increased reactive oxygen species biosynthetic process], in PC12 Cells, Neurons (PMID 31430510)
- Kainic Acid affects regulation of blood pressure, in Cardiovascular System (PMID 2576930)
- Kainic Acid results in decreased regulation of organ growth, in Thymus Gland (PMID 15591643)
- Kainic Acid results in increased response to oxidative stress, in Brain (PMID 12807536)
- Kainic Acid results in increased response to oxidative stress, in Hippocampus (PMID 12562500)
- Kainic Acid results in increased response to oxidative stress, in Cerebral Cortex (PMID 9928847)
- Kainic Acid results in increased response to oxidative stress, in Corpus Striatum (PMID 9928847)
- Melatonin inhibits the reaction [Kainic Acid results in increased response to oxidative stress], in Cerebral Cortex (PMID 9928847)
- Melatonin inhibits the reaction [Kainic Acid results in increased response to oxidative stress], in Hippocampus (PMID 12562500)
- nimesulide inhibits the reaction [Kainic Acid results in increased response to oxidative stress], in Brain (PMID 12807536)
- Kainic Acid affects spontaneous synaptic transmission, in Thalamic Nuclei (PMID 36669621)
- perampanel inhibits the reaction [Kainic Acid affects spontaneous synaptic transmission], in Thalamic Nuclei (PMID 36669621)
- Kainic Acid results in decreased trans-synaptic signaling, in Embryo, Mammalian, Hippocampus, Neurons, Cells, Cultured (PMID 34536444)
